MNXR159674: 3-beta-D-Galactosyl-1,2-diacylglycerol mono-beta-D-galactosyldiacyl glycerol beta-D-galactosyltransferase (n-C18 0)

Reaction: 2 1,2-Diacyl-3-beta-D-galactosyl-sn-glycerol (n-C18 0) = Digalactosyl-diacylglycerol(n-C18 0) + 1,2-dioctadecanoylglycerol
Not balanced or not checked.

The same reaction in each source database:
- BiGG MGT180 (3-beta-D-Galactosyl-1,2-diacylglycerol mono-beta-D-galactosyldiacyl glycerol beta-D-galactosyltransferase (n-C18 0)): 1,2-Diacyl-sn-glycerol (dioctadecanoyl, n-C18:0) + Digalactosyl-diacylglycerol(n-C18 0) = 2 1,2-Diacyl-3-beta-D-galactosyl-sn-glycerol (n-C18 0)
